Organism: Salmonella paratyphi B (strain ATCC BAA-1250 / SPB7)

Sub-pathway: D-glyceraldehyde 3-phosphate and acetaldehyde from 2-deoxy-alpha-D-ribose 1-phosphate
Step 1 of 2: Phosphopentomutase, gene deoB (SPAB_05749), UniProt A9N7E1, EC 5.4.2.7
  2-deoxy-alpha-D-ribose 1-phosphate = 2-deoxy-D-ribose 5-phosphate [RHEA:27658]
  alpha-D-ribose 1-phosphate = D-ribose 5-phosphate [RHEA:18793]
  Cofactors: Mn(2+)
  Location: Cytoplasm
  Evidence for the pathway: by sequence model

Pathway: 2-deoxy-D-ribose 1-phosphate degradation (carbohydrate degradation) in Salmonella paratyphi B (strain ATCC BAA-1250 / SPB7).
